dammarenediol II synthase
KEGG ortholog K15817
Symbol: DDS
EC: 4.2.1.125

Reactions catalysed
Dammarenediol-II <=> (S)-2,3-Epoxysqualene + H2O (R09701)

Pathways
Sesquiterpenoid and triterpenoid biosynthesis (map00909)
Biosynthesis of various plant secondary metabolites (map00999)
Biosynthesis of secondary metabolites (map01110)

Functional classification
Enzymes > 4. Lyases > 4.2  Carbon-oxygen lyases > 4.2.1  Hydro-lyases > 4.2.1.125  dammarenediol II synthase

References
Tansakul P et al. Dammarenediol-II synthase, the first dedicated enzyme for ginsenoside biosynthesis, in Panax ginseng. FEBS Lett 580:5143-9 (2006) doi:10.1016/j.febslet.2006.08.044
